Alpha-ribazole biosynthesis in Acetivibrio thermocellus (strain ATCC 27405 / DSM 1237 / JCM 9322 / NBRC 103400 / NCIMB 10682 / NRRL B-4536 / VPI 7372) (Clostridium thermocellum)

Class: Nucleoside biosynthesis

Sub-pathway: alpha-ribazole from 5,6-dimethylbenzimidazole
Step 1 of 2: Nicotinate-nucleotide--dimethylbenzimidazole phosphoribosyltransferase, gene cobT (Cthe_1297), UniProt A3DF00, EC 2.4.2.21
  5,6-dimethylbenzimidazole + nicotinate beta-D-ribonucleotide = alpha-ribazole 5'-phosphate + nicotinate + H(+) [RHEA:11196]
  Function: Catalyzes the synthesis of alpha-ribazole-5'-phosphate from nicotinate mononucleotide (NAMN) and 5,6-dimethylbenzimidazole (DMB).
  Evidence for the pathway: by sequence model
